Reaction: 2 NAD+ + H2O + UDP-N-acetyl-D-mannosamine <-> 2 NADH + 2 H+ + UDP-N-acetyl-D-mannosaminouronate (SABIO-RK)

Escherichia coli: UDP-N-acetyl-D-mannosamine dehydrogenase (EC 1.1.1.336).
  UDP-N-acetyl-D-mannosamine + H2O + NAD+ => H+ + UDP-N-acetyl-D-mannosaminouronate + NADH; rate law Michaelis-Menten; pH 10, 37 °C; concentration(unknown compound) 0.00065 mg/ml, concentration(UDP-N-acetyl-D-mannosamine) 0.00057 M, Km(NAD+) 0.00021 M, concentration(NAD+) 0.0001 to 0.001 M
Escherichia coli: UDP-N-acetyl-D-mannosamine dehydrogenase (EC 1.1.1.336), wecC (P27829). Source: Enzymatic synthesis of uridine diphosphate N-acetyl-D-mannosaminuronic acid (PMID 381306).
  NAD+ + UDP-N-acetyl-D-mannosamine + H2O => UDP-N-acetyl-D-mannosaminouronate + H+ + NADH; rate law Michaelis-Menten; pH 10, 37 °C; concentration(UDP-N-acetyl-D-mannosamine) 0 to 0.0006 M, concentration(NAD+) 0.002 M, concentration(unknown compound) 0.00065 mg/ml, Km(UDP-N-acetyl-D-mannosamine) 0.00038 M
  NAD+ + H2O + UDP-N-acetyl-D-mannosamine => UDP-N-acetyl-D-mannosaminouronate + H+ + NADH; activated by K+; rate law Michaelis-Menten; pH 10, 37 °C; concentration(NAD+) 0.002 M, concentration(unknown compound) 0.00065 mg/ml, concentration(UDP-N-acetyl-D-mannosamine) 0 to 0.0006 M, concentration(K+) 0.15 M, Km(UDP-N-acetyl-D-mannosamine) 0.00011 M
  UDP-N-acetyl-D-mannosamine + H2O + NAD+ => UDP-N-acetyl-D-mannosaminouronate + H+ + NADH; activated by N-Acetylglucosamine 1-phosphate; rate law Michaelis-Menten; pH 10, 37 °C; concentration(UDP-N-acetyl-D-mannosamine) 0 to 0.0006 M, concentration(N-Acetylglucosamine 1-phosphate) 0.001 M, concentration(NAD+) 0.002 M, Km(UDP-N-acetyl-D-mannosamine) 0.00022 M, concentration(unknown compound) 0.00065 mg/ml
  NAD+ + UDP-N-acetyl-D-mannosamine + H2O => NADH + UDP-N-acetyl-D-mannosaminouronate + H+; rate law Competitive inhibition; pH 10, 37 °C; concentration(NAD+) 0.0001 to 0.001 M, Ki(NADH) 0.00023 M, concentration(NADH) 0.00011 to 0.00053 M, concentration(UDP-N-acetyl-D-mannosamine) 0.00057 M
  NAD+ + H2O + UDP-N-acetyl-D-mannosamine => UDP-N-acetyl-D-mannosaminouronate + NADH + H+; rate law Inhibition; pH 10, 37 °C; Ki(UDP-N-acetyl-D-mannosaminouronate) 0.00075 M
Methanococcus maripaludis: UDP-N-acetyl-D-mannosamine dehydrogenase (EC 1.1.1.336), wecC (Q6LZC3). Source: Acetamido sugar biosynthesis in the Euryarchaea (PMID 18263721).
  NAD+ + UDP-N-acetyl-D-mannosamine + H2O => NADH + H+ + UDP-N-acetyl-D-mannosaminouronate; rate law Michaelis-Menten; recombinant; pH 8.5, 37 °C; Km(NAD+) 0.00057 M, kcat 0.4 s^-1, concentration(NAD+) 0.0005 to 0.003 M, concentration(unknown compound) 0.00667 mg/ml